Target: Farnesoid X receptor-β
Class: nuclear hormone receptor
Family: 1H. Liver X receptor-like receptors
Genes: human NR1H5P; mouse Nr1h5; rat Nr1h5

Ligands:
- Endogenous: vitamin D3 (agonist; pEC50 5.0; mouse; PMID 12529392)
- Endogenous: cholesten (agonist; pEC50 5.0; mouse; PMID 12529392)
- Endogenous: desmosterol (agonist; pEC50 5.0; mouse; PMID 12529392)
- Endogenous: lanosterol (agonist; pEC50 6.0; mouse; PMID 12529392)